Pathway figure: This figure shows the regular activity of Wnt signaling pathways during normal cell cycles, maintaining proper microtubule dynamics as well as proper chromosome alignment during cell division
Paper: Roles of Wnt/β-Catenin Signaling in Osteoporosis, Disease Pathogenesis, and Natural Compound Intervention. Li Cao, et al. Biomol Ther (Seoul). 2026 Jan 1;34(1). PMC12782859, F3
Automatic matches of the figure's words to Homo sapiens gene names (unchecked): LRP6, LRP5, DVL2, AXIN1, APC

Caption: This figure shows the regular activity of Wnt signaling pathways during normal cell cycles, maintaining proper microtubule dynamics as well as proper chromosome alignment during cell division. The Wnt/STOP signaling mechanism takes precedence over Wnt transcriptional control to execute its new regulatory function in human somatic cells. The proper formation of mitotic microtubules together with correct chromosomal separation results from Wnt-mediated protein stabilization events, i.e. the foundational level of Wnt signaling is crucial for the proper assembly of mitotic microtubules, the absence of basal Wnt signaling results in improper formation of mitotic spindles and chromosome misalignment, leading to aneuploidy, and the Wnt/STOP mechanism activates proteins at the G2/M stage to maintain chromosomal integrity in the karyotype
